Mercury
Mammalia, Comparative Toxicogenomics Database, MeSH D008628

Mercury results in decreased activity of protein:
- SLC26A1 (PMID 9925802)

Interactions in context:
- Mercury inhibits the reaction [SLC26A1 protein results in increased transport of Sulfates] (PMID 9925802)
